MNXR109523: cis-3-chloroacrylic acid chlorohydrolase

Reaction: 3-oxopropanoate (MNXM1368841) + 2 H(+) (MNXM1) + chloride (MNXM735978) = Cis-3-chloroacrylic-acid (MNXM46935) + H2O (WATER)
Mass and charge balanced.
EC numbers: 3.8.1; 3.8.1.-

The same reaction in each source database:
- KEGG R05372 (cis-3-chloroacrylic acid chlorohydrolase): cis-3-Chloroacrylic acid + H2O <=> Hydrochloric acid + 3-Oxopropanoate
- SABIO-RK 4978: H2O + cis-3-Chloroacrylic acid = 3-Oxopropanoate + HCl
- ModelSEED rxn06907 (cis-3-chloroacrylic acid chlorohydrolase; R05372): H2O + cis-3-Chloroacrylic acid = H+ + Cl- + 3-Oxopropanoate
